Possible Homo sapiens genes, matched automatically to the figure's text: APC, CTNNB1, SMAD2, SMAD3, SMAD4, CDH1, PDK1
Possible Mus musculus genes, matched automatically to the figure's text: Apc, Ctnnb1, Smad2, Smad3, Smad4, Cdh1, ras, Pdk1, Csl

Caption: Wnt/β-catenin signaling pathway: After activation of the representative protein Wnt, the signal is forwarded through the cytoplasmic protein (GSK-3β, Axin, APC, β-catenin and etc) to activate the nuclear transcription factor(TCF-LEF). Thus, the level of E- cadherin in the cells was downregulated. TGF-β signaling pathway: The TGF-β ligand binds to the type II receptor dimer to form a heterotetramer complex. SARA recruits R-SMAD protein and binds R-SMAD protein to type I receptor. The type I receptor phosphorylates the serine residue of R-SMAD and separates it from the receptor complex and SARA. Phosphorylated R-SMAD binds to CoSMAD(SMAD4) and enters the nucleus, causing the level of E- cadherin in the cells was downregulated. PI3K/Akt signaling pathway: PI3K/Akt signaling pathway can directly induce EMT, mainly by up regulating the expression of transcription factors (Snail, Slug, Twist, ZEB, etc), so as to down regulate the level of intracellular E-cadherin. Notch pathway: Notch signal is cleaved by γ-secretase during activation, releasing the activated form of Notch protein NICD. NICD enters the nucleus and binds to CSL protein to promote downstream gene expression, thereby promoting EMT.
Paper: Research Progress of Epithelial-mesenchymal Transition Treatment and Drug Resistance in Colorectal Cancer. Qianyang Ni, et al. Technol Cancer Res Treat. 2022;21:15330338221081219. PMC9019367, F2
Pathway figure: Research Progress of Epithelial-mesenchymal Transition Treatment and Drug Resistance in Colorectal Cancer
